MNXR172675: ent-sandaracopimaradiene 3-hydroxylase

Reaction: 3-Hydroxy-ent-kaurene + H2O = ent-kaur-16-ene + O2
Not balanced or not checked.
EC numbers: 1.14.14.70 (ent-sandaracopimaradiene 3-hydroxylase)

The same reaction in each source database:
- SABIO-RK 14866: O2 + ent-Kaurene = H2O + 3-Hydroxy-ent-kaurene
